Reaction: 2-Hydroxy-6-oxo-6-(2-carboxyphenyl)-hexa-2,4-dienoate (MNXM1364762) + 2 H(+) (MNXM1) = 2,3-Dihydroxy-2'-carboxybiphenyl (MNXM5509) + O2 (MNXM735438)
Mass and charge balanced.
Compounds:
- 2-Hydroxy-6-oxo-6-(2-carboxyphenyl)-hexa-2,4-dienoate (MNXM1364762; seedM:cpd14980), C13H8O6, charge -2, SMILES O=C([O-])C(=O)C=CCC(=O)C1=CC=CC=C1C(=O)[O-]
- H(+) (MNXM1; mnx:PROTON), H, charge 1, SMILES [H+]
- 2,3-Dihydroxy-2'-carboxybiphenyl (MNXM5509; chebi:80406), C13H10O4, charge 0, SMILES O=C(O)C1=C(C2=C(O)C(O)=CC=C2)C=CC=C1
- O2 (MNXM735438; chebi:15379), O2, charge 0, SMILES O=O

The same reaction in each source database:
- ModelSEED: O2 + 2,3-Dihydroxy-2'-carboxybiphenyl = H+ + 2-Hydroxy-6-oxo-6-(2-carboxyphenyl)-hexa-2,4-dienoate
- ModelSEED: O2 + 2,3-Dihydroxy-2'-carboxybiphenyl = H+ + 2-hydroxy-6-(2-carboxyphenyl)-6-oxo-2,4-hexadienoate

Names: R07801; RXN-2505.c
EC numbers: 1.13.-.-
Source identifiers: ModelSEED rxn07608, ModelSEED rxn23794
MetaNetX MNXR196029
